Text mining of the figure suggests these Homo sapiens genes: FADD, RIPK1, RIPK3, MLKL

Caption: Red line: pro-inflammatory pathway; Green line: anti-inflammatory pathway; Blue line: PI3K/Akt signaling pathway inhibition. Diagram of TNF-α signaling pathway. After TBI, the innate immune response elevates TNF-α expression [36]– [37]. TNF-α binds to TNF-R1: can activate caspase8/FADD, RIPK1/RIPK3/MLKL [54], classical NF-κB [43], MAPK/JNK/p38 signaling pathways, leading to apoptosis and necrosis. TNF-α binding to TNF-R2: activates PI3K/Akt and non-classical NF-κB signaling pathways [57], the former inhibits caspase8/FADD and RIPK1/RIPK3/MLKL signaling pathways, which can be anti-inflammatory, anti-apoptotic, and enable cell survival [59]
Paper: TNF-α in traumatic brain injury: a bidirectional effect in regulating neuroimmune and inflammatory responses. Meng Zhang, et al. Cell Mol Life Sci. 2025 Dec;82(1). PMC12575898, F3
Pathway figure: Red line: pro-inflammatory pathway; Green line: anti-inflammatory pathway; Blue line: PI3K/Akt signaling pathway inhibition
